Reaction: 3-O-[(D-ribitylphospho)2-3-N-acetyl-beta-D-galactosaminyl-(1->3)-N-acetyl-beta-D-glucosaminyl-(1->4)-O-6-phospho-alpha-D-mannosyl]-L-seryl-[protein] + UDP-alpha-D-xylose = 3-O-[beta-D-xylosyl-(1->4)-(D-ribitylphospho)2-3-N-acetyl-beta-D-galactosaminyl-(1->3)-N-acetyl-beta-D-glucosaminyl-(1->4)-O-6-phospho-alpha-D-mannosyl]-L-seryl-[protein] + UDP
Not balanced or not checked.
Compounds:
- 3-O-[(D-ribitylphospho)2-3-N-acetyl-beta-D-galactosaminyl-(1->3)-N-acetyl-beta-D-glucosaminyl-(1->4)-O-6-phospho-alpha-D-mannosyl]-L-seryl-[protein] (MNXM1091019; rheaG:15020)
- UDP-alpha-D-xylose (MNXM1363954; chebi:57632), C14H20N2O16P2, charge -2, SMILES O=C1C=CN([C@@H]2O[C@H](COP(=O)([O-])OP(=O)([O-])O[C@H]3OC[C@@H](O)[C@H](O)[C@H]3O)[C@@H](O)[C@H]2O)C(=O)N1
- 3-O-[beta-D-xylosyl-(1->4)-(D-ribitylphospho)2-3-N-acetyl-beta-D-galactosaminyl-(1->3)-N-acetyl-beta-D-glucosaminyl-(1->4)-O-6-phospho-alpha-D-mannosyl]-L-seryl-[protein] (MNXM1091021; rheaG:15022)
- UDP (MNXM1102128; chebi:58223), C9H11N2O12P2, charge -3, SMILES O=C1C=CN([C@@H]2O[C@H](COP(=O)([O-])OP(=O)([O-])[O-])[C@@H](O)[C@H]2O)C(=O)N1

The same reaction in each source database:
- Rhea: 3-O-[(D-ribitylphospho)2-3-N-acetyl-beta-D-galactosaminyl-(1->3)-N-acetyl-beta-D-glucosaminyl-(1->4)-O-6-phospho-alpha-D-mannosyl]-L-seryl-[protein] + UDP-alpha-D-xylose = 3-O-[beta-D-xylosyl-(1->4)-(D-ribitylphospho)2-3-N-acetyl-beta-D-galactosaminyl-(1->3)-N-acetyl-beta-D-glucosaminyl-(1->4)-O-6-phospho-alpha-D-mannosyl]-L-seryl-[protein] + UDP + H(+)

Names: alpha-dystroglycan beta1,4-xylosyltransferase
EC numbers: 2.4.2.61 (alpha-dystroglycan beta1,4-xylosyltransferase)
Source identifiers: Rhea 15365
MetaNetX MNXR165731
